L-arginine biosynthesis in Campylobacter jejuni subsp. jejuni serotype O:23/36 (strain 81-176)

Class: Amino-acid biosynthesis

Sub-pathway: L-arginine from L-ornithine and carbamoyl phosphate
Step 1 of 3: Ornithine carbamoyltransferase, gene argF (CJJ81176_1012), UniProt A1VZY2, EC 2.1.3.3
  carbamoyl phosphate + L-ornithine = L-citrulline + phosphate + H(+) [RHEA:19513]
  Location: Cytoplasm
  Evidence for the pathway: by sequence model
Step 2 of 3: Argininosuccinate synthase, gene argG (CJJ81176_0692), UniProt A1VZ24, EC 6.3.4.5
  L-citrulline + L-aspartate + ATP = 2-(N(omega)-L-arginino)succinate + AMP + diphosphate + H(+) [RHEA:10932]
  Location: Cytoplasm
  Evidence for the pathway: by sequence model
Step 3 of 3: Argininosuccinate lyase, gene argH (CJJ81176_0938), UniProt A1VZR4, EC 4.3.2.1
  2-(N(omega)-L-arginino)succinate = fumarate + L-arginine [RHEA:24020]
  Location: Cytoplasm
  Evidence for the pathway: by sequence model

Sub-pathway: N(2)-acetyl-L-ornithine from L-glutamate
Step 2 of 4: Acetylglutamate kinase, gene argB (CJJ81176_0251), UniProt A1VXU8, EC 2.7.2.8
  N-acetyl-L-glutamate + ATP = N-acetyl-L-glutamyl 5-phosphate + ADP [RHEA:14629]
  Location: Cytoplasm
  Evidence for the pathway: by sequence model
Step 3 of 4: N-acetyl-gamma-glutamyl-phosphate reductase, gene argC (CJJ81176_0249), UniProt A1VXU6, EC 1.2.1.38
  N-acetyl-L-glutamate 5-semialdehyde + phosphate + NADP(+) = N-acetyl-L-glutamyl 5-phosphate + NADPH + H(+) [RHEA:21588]
  Location: Cytoplasm
  Evidence for the pathway: by sequence model
